PerR regulon
Bacillus cereus ATCC 14579, RegPrecise 3

Biological process: Oxidative stress response; Peroxide stress response
Effector: Hydrogen peroxide; Manganese ion, (Mn2+); Iron ion, (Fe2+)
Regulator family: FUR
Regulator locus tag: BC0518
Regulog: PerR - Bacillales
Regulator type: Transcription factor
Regulation mode: repressor
Size: 17 genes in 11 operons
Method: comparative genomics reconstruction; positions are relative to the first gene's start codon

Regulated operons:
- yjdI. Site: TTATCAATATTTTTA at -107 (score 4.2). Genes: yjdI (BC3316): Hypothetical protein.
- zosA. Sites: ATAGAATAATTACAA at -144 (score 4.6); TAATAACTATTAAAA at -127 (score 4.3). Genes: zosA (BC0453): Zn(2+)-translocating P-type ATPase.
- plsC. Site: TTATAATTATTATAA at -57 (score 6). Genes: plsC (BC0228): 1-acyl-sn-glycerol-3-phosphate acyltransferase (EC 2.3.1.51).
- spxA. Site: GTATAATGATTATAG at -181 (score 4.9). Genes: spxA (BC1188): Transcriptional regulator.
- ypzK. Sites: TTGAAAATATTGTAA at -87 (score 4.3); TTGTAACTTTTGTAA at -30 (score 4). Genes: ypzK (BC4060): GCN5-related N-acetyltransferase (GNAT) domain protein.
- yeiH. Site: TTAAACTTATTATAG at -81 (score 4.7). Genes: yeiH (BC5174): Putative membrane protein YeiH.
- perR. Site: TTATAAGAATTATAA at -43 (score 5.4). Genes: perR (BC0518): Transcriptional regulator of peroxide stress response, Fur family.
- hemA-hemX-hemC-hemD-hemB-hemL. Site: TTATAATCATTATAA at -175 (score 5.9). Genes: hemA (BC4473): Glutamyl-tRNA reductase (EC 1.2.1.70); hemX (BC4472): HemX protein, negative effector of steady-state concentration of glutamyl-tRNA reductase; hemC (BC4471): Porphobilinogen deaminase (EC 2.5.1.61); hemD (BC4470): Uroporphyrinogen-III synthase (EC 4.2.1.75); hemB (BC4469): Delta-aminolevulinic acid dehydratase (EC 4.2.1.24); hemL (BC4468): Glutamate-1-semialdehyde aminotransferase (EC 5.4.3.8).
- fur. Site: TGAGAATAATTATCA at -99 (score 4.5). Genes: fur (BC4091): Transcriptional regulator for iron transport and metabolism.
- mrgA. Site: TTATAATGATTATAA at -61 (score 5.9). Genes: mrgA (BC5044): Metalloregulation DNA-binding stress protein.
- ahpC-ahpF. Site: TTAGAATTATTATAG at -88 (score 5.3). Genes: ahpC (BC0377): Alkyl hydroperoxide reductase protein C (EC 1.6.4.-); ahpF (BC0376): Alkyl hydroperoxide reductase protein F (EC 1.6.4.-).
